fluoxastrobin
organism not stated, Comparative Toxicogenomics Database, MeSH C550006

Fluoxastrobin affects the expression of:
- PLAUR, SERPINE1 (PMID 21788198)

Fluoxastrobin results in decreased expression of:
- CCL2 (PMID 21788198)
